Type: protein
Organism: Homo sapiens

Curated causal relations that act on it:
- PPP1R9B (Neurabin-2) up-regulates the activity of [this protein] by binding.
  Evidence (PMID 19151759; Homo sapiens, HEK-293 cell): Here we show that Asef2, but not Asef, interacts with Neurabin2/Spinophilin, a scaffold protein that binds to Filamentous actin (F-actin). Neurabin2 is required for Asef2-induced filopodia formation. RNA interference experiments showed that Asef2, Neurabin2 and APC are involved in HGF-induced cell migration. Furthermore, knockdown of Neurabin2 resulted in the suppression of Asef2-induced filopodia formation.

Regulated entity: SPATA13
Identifier: Q96N96
Protein name: Spermatogenesis-associated protein 13